MNXR166545: reaction in the MetaNetX namespace

Reaction: tetradecanoyl-[ACP] (MNXM1091258) + (9Z)-hexadecenoyl-(Kdo)2-lipid IVA (E. coli) (MNXM5385) = holo-[ACP] (MNXM1091285) + ((9Z)-hexadecenoyl-tetradecanoyl)-(Kdo)2-lipid A (MNXM738729)
Not balanced or not checked.
Compounds:
- tetradecanoyl-[ACP] (MNXM1091258; rheaG:9648)
- (9Z)-hexadecenoyl-(Kdo)2-lipid IVA (E. coli) (MNXM5385; chebi:61520), C100H176N2O38P2, charge -6, SMILES CCCCCC/C=C\CCCCCCCC(=O)O[C@H](CCCCCCCCCCC)CC(=O)N[C@H]1[C@H](OC[C@H]2O[C@H](OP(=O)([O-])[O-])[C@H](NC(=O)C[C@H](O)CCCCCCCCCCC)[C@@H](OC(=O)C[C@H](O)CCCCCCCCCCC)[C@@H]2O)O[C@H](CO[C@]2(C(=O)[O-])C[C@@H](O[C@]3(C(=O)[O-])C[C@@H](O)[C@@H](O)[C@@H]([C@H](O)CO)O3)[C@@H](O)[C@@H]([C@H](O)CO)O2)[C@@H](OP(=O)([O-])[O-])[C@@H]1OC(=O)C[C@H](O)CCCCCCCCCCC
- holo-[ACP] (MNXM1091285; rheaG:9685)
- ((9Z)-hexadecenoyl-tetradecanoyl)-(Kdo)2-lipid A (MNXM738729; chebi:61522), C114H202N2O39P2, charge -6, SMILES CCCCCC/C=C\CCCCCCCC(=O)O[C@H](CCCCCCCCCCC)CC(=O)N[C@H]1[C@H](OC[C@H]2O[C@H](OP(=O)([O-])[O-])[C@H](NC(=O)C[C@H](O)CCCCCCCCCCC)[C@@H](OC(=O)C[C@H](O)CCCCCCCCCCC)[C@@H]2O)O[C@H](CO[C@]2(C(=O)[O-])C[C@@H](O[C@]3(C(=O)[O-])C[C@@H](O)[C@@H](O)[C@@H]([C@H](O)CO)O3)[C@@H](O)[C@@H]([C@H](O)CO)O2)[C@@H](OP(=O)([O-])[O-])[C@@H]1OC(=O)C[C@@H](CCCCCCCCCCC)OC(=O)CCCCCCCCCCCCC

The same reaction in each source database:
- Rhea 28434: (9Z)-hexadecenoyl-(Kdo)2-lipid IVA (E. coli) + tetradecanoyl-[ACP] = ((9Z)-hexadecenoyl-tetradecanoyl)-(Kdo)2-lipid A + holo-[ACP]
